OptFlux repository model iCyp752: Citrate cycle (TCA cycle)
Organism: an organism that the file does not name
4 reactions and 5 genes.
The model file names no subsystems; reactions are grouped by the subsystem or pathway that their identifiers have in BiGG, VMH, KEGG or MetaCyc, so a group may be only a fragment of its pathway.

reaction | equation | compartment | EC | gene rule | PMID
(S)-malate:NAD+ oxidoreductase | NAD + L-Malate <-> Oxaloacetate + NADH + H+ | cytosol | 1.1.1.37 | PCC8801_0522 | -
Citrate synthase | Oxaloacetate + H2O + Acetyl-CoA -> H+ + CoA + Citrate | cytosol | 2.3.3.1 | PCC8801_1377 | -
Succinate:CoA ligase (ADP-forming) | ATP + CoA + Succinate <-> ADP + Phosphate + Succinyl-CoA | cytosol | 6.2.1.5 | PCC8801_0526 and PCC8801_1189 | -
(S)-Malate hydro-lyase | L-Malate <-> H2O + Fumarate | cytosol | 4.2.1.2 | PCC8801_3201 | -